SynGO synapse annotation of Cask
GO-CAM causal activity model. Organism: Mus musculus.
Rationale: Loss of the scaffold protein CASK increases the frequency of spontaneous excitatory release events, while spontaneous inhibitory release events are decreased. CASK loss does not affect evoked release.. Experimental description: This study used wild-type and knock-out mice
Gene products: Cask

Annotated activities:
1. activity of Cask [cell-based assay, knockout, patch-clamp recording: PMID 17287346]
   part of: regulation of synaptic vesicle exocytosis (occurs in Schaffer collateral - CA1 synapse) [PMID 17287346]